Relations of Homo sapiens LPCAT1 in HumanCyc, through Pathway Commons
The pairs below are inferred automatically from reactions and complexes. Any citations are for those, not for the pair itself.

LPCAT1 catalyses a step that follows the step catalysed by ABHD14B [PMID 31478652]; ACAA1 [PMID 6766863, 11330072]; ACAA2 [PMID 18371312]; ACAT1 [PMID 5725512, 17371050]; ACAT2 [PMID 15733928]; ACLY [PMID 22718913]; ACSS1; ACSS2 [PMID 10843999]; ACSS3; ALDH1B1; ALDH3A1; ALDH3B1; ALDH3B2; ALDH6A1 [PMID 1527093]; ASPG [PMID 28542249]; HADHB; HMGCL [PMID 8027038]; HMGCLL1 [PMID 22865860]; LCAT; MLYCD [PMID 10455107]; OC90; PAFAH1B1; PAFAH1B2; PAFAH1B3; PAFAH2.
LPCAT1 catalyses a step that follows the step catalysed by PLA2G10; PLA2G12A; PLA2G1B [PMID 6352085]; PLA2G2A [PMID 1904318, 2925608, 8083230, 9212163, 9417066, 9461603 and 28 more]; PLA2G2D; PLA2G2E; PLA2G2F [PMID 9212163, 9461603, 12359733, 15367102, 15485873, 16243729 and 10 more]; PLA2G3; PLA2G4A [PMID 1904318, 2002059, 2925608, 8083230, 9212163, 9417066 and 29 more]; PLA2G4B [PMID 1904318, 2925608, 8083230, 9212163, 9417066, 9461603 and 28 more]; PLA2G4C [PMID 1904318, 2925608, 8083230, 9417066, 9705332, 10085124 and 18 more]; PLA2G4D [PMID 1904318, 2925608, 8083230, 9212163, 9417066, 9461603 and 28 more]; PLA2G4E [PMID 15944408, 16243729, 16704971, 16864775, 17182612, 18195019 and 4 more]; PLA2G4F [PMID 1904318, 2925608, 8083230, 9417066, 9705332, 10085124 and 19 more]; PLA2G5; PLA2G6 [PMID 1904318, 2925608, 8083230, 9417066, 9705332, 10085124 and 18 more]; PLA2G7; PLAAT3 [PMID 1904318, 2925608, 8083230, 9417066, 9705332, 10085124 and 19 more]; PLB1; PNPLA8 [PMID 1904318, 2925608, 8083230, 9417066, 9705332, 10085124 and 18 more]; SCP2 [PMID 10706581].
LPCAT1 catalyses a step that precedes the step catalysed by AACS [PMID 7061490, 9212163, 9461603, 12623130, 15367102, 15485873 and 15 more]; ABCB1 [PMID 8898203]; ABCB4; ABHD14B [PMID 31478652]; ACAA1 [PMID 6766863, 11330072]; ACAA2 [PMID 18371312]; ACAT1 [PMID 5725512, 17371050]; ACAT2 [PMID 15733928]; ACLY [PMID 1371749, 9212163, 9461603, 15367102, 15485873, 16243729 and 19 more]; ACSBG1 [PMID 9212163, 9461603, 10954726, 12975357, 15367102, 15485873 and 14 more]; ACSBG2 [PMID 9212163, 9461603, 10954726, 12975357, 15367102, 15485873 and 14 more]; ACSF3 [PMID 21846720]; ACSL1 [PMID 9212163, 9461603, 10548543, 15367102, 15485873, 16243729 and 14 more]; ACSL3 [PMID 9212163, 9461603, 10548543, 11889465, 12525535, 15367102 and 18 more]; ACSL6 [PMID 9212163, 9461603, 10548543, 15367102, 15485873, 15655248 and 15 more]; ACSM1 [PMID 10434065, 11470804]; ACSM3; ACSM4; ACSM5; ACSM6; ACSS1; ACSS2 [PMID 9212163, 9461603, 10843999, 15367102, 15485873, 16243729 and 12 more]; ACSS3; ALDH1B1; ALDH3A1.
LPCAT1 catalyses a step that precedes the step catalysed by ALDH3B1; ALDH3B2; ALDH6A1 [PMID 1527093, 10947204]; ASPG [PMID 28542249]; BCKDHA [PMID 2365818, 3718468, 9621512]; BCKDHB [PMID 2365818, 3718468, 9621512]; CPT1A [PMID 9691089]; CPT1B [PMID 9344464]; CPT1C; CPT2 [PMID 1528846]; DBT [PMID 2365818, 3718468, 9621512]; DHTKD1 [PMID 23141293]; DLD [PMID 2365818, 3718468, 9621512]; HADHB [PMID 7639525]; LCAT; LRAT [PMID 9920938]; OC90; PAFAH1B1; PAFAH1B2; PAFAH1B3; PAFAH2; PLA2G10; PLA2G12A; PLA2G1B [PMID 6352085]; PLA2G2A [PMID 1904318, 2925608, 8083230, 9212163, 9417066, 9461603 and 28 more].
LPCAT1 catalyses a step that precedes the step catalysed by PLA2G2D; PLA2G2E; PLA2G2F [PMID 9212163, 9461603, 12359733, 15367102, 15485873, 16243729 and 10 more]; PLA2G3; PLA2G4A [PMID 1904318, 2002059, 2925608, 3346321, 8083230, 8228618 and 34 more]; PLA2G4B [PMID 1904318, 2925608, 8083230, 9212163, 9417066, 9461603 and 28 more]; PLA2G4C [PMID 1904318, 2925608, 8083230, 9417066, 9705332, 10085124 and 18 more]; PLA2G4D [PMID 1904318, 2925608, 8083230, 9212163, 9417066, 9461603 and 28 more]; PLA2G4E [PMID 15944408, 16243729, 16704971, 16864775, 17182612, 18195019 and 4 more]; PLA2G4F [PMID 1904318, 2925608, 8083230, 9417066, 9705332, 10085124 and 19 more]; PLA2G5; PLA2G6 [PMID 1904318, 2925608, 3346321, 8083230, 8228618, 9417066 and 23 more]; PLA2G7; PLAAT1 [PMID 16243729, 16704971, 16864775, 17182612, 18195019, 18458083 and 4 more]; PLAAT2 [PMID 16243729, 16704971, 16864775, 17182612, 18195019, 18458083 and 4 more]; PLAAT3 [PMID 1904318, 2925608, 8083230, 9417066, 9705332, 10085124 and 21 more]; PLAAT4 [PMID 16243729, 16704971, 16864775, 17182612, 18195019, 18458083 and 4 more]; PLAAT5 [PMID 16243729, 16704971, 16864775, 17182612, 18195019, 18458083 and 5 more]; PLB1; PLD1 [PMID 8530346, 9140189, 9582313, 9761774, 16243729, 16704971 and 6 more]; PLD2 [PMID 8530346, 9140189, 9582313, 9761774, 16243729, 16704971 and 5 more]; PLD3 [PMID 8530346, 9140189, 9761774, 16243729, 16704971, 16864775 and 4 more]; PLD4 [PMID 8530346, 9140189, 9761774, 16243729, 16704971, 16864775 and 4 more]; PLD6 [PMID 8530346, 9140189, 9761774, 16243729, 16704971, 16864775 and 4 more]; PNPLA8 [PMID 1904318, 2925608, 8083230, 9417066, 9705332, 10085124 and 18 more].
LPCAT1 catalyses a step that precedes the step catalysed by PTDSS1 [PMID 9642289, 16243729, 16704971, 16864775, 17182612, 18195019 and 3 more]; SAMD8; SCP2 [PMID 10706581]; SGMS1 [PMID 17449912]; SGMS2; SLC27A2 [PMID 9212163, 9461603, 10198260, 10479480, 10749848, 11980911 and 17 more]; SLC27A4 [PMID 15653672]; SLC27A5 [PMID 9212163, 9461603, 10479480, 10749848, 11980911, 15367102 and 14 more].
LPCAT1 controls consumption of 1-O-acyl-sn-glycero-3-phosphocholine(1+) [PMID 16243729, 16704971, 16864775, 17182612, 18195019, 18458083 and 1 more]; 1-alkyl-sn-glycero-3-phosphocholine; acetyl-CoA(4-); acyl-CoA [PMID 9212163, 9461603, 15367102, 15485873, 16243729, 16495223 and 11 more].
LPCAT1 controls production of 1,2-diacyl-sn-glycero-3-phosphocholine(1+); 2-acetyl-1-alkyl-sn-glycero-3-phosphocholine; coenzyme A(4-) [PMID 9212163, 9461603, 15367102, 15485873, 16243729, 16495223 and 11 more].